References for The Salmonella Transmembrane Effector of the SPI-2 Type III Secretion System, SteD, (SteD) Family (TC 8.A.198)
============================================================

Godlee, C., O. Cerny, M. Liu, S. Blundell, A.E. Gallagher, M. Shahin, and D.W. Holden. (2022). The Salmonella transmembrane effector SteD hijacks AP1-mediated vesicular trafficking for delivery to antigen-loading MHCII compartments. PLoS Pathog 18: e1010252.